Reaction: D-glucarate + (E)-sinapoyl-CoA = 2-O-[(E)-sinapoyl]-D-glucarate + CoA
Mass and charge balanced.
Compounds:
- D-glucarate (MNXM1107695; chebi:30612), C6H8O8, charge -2, SMILES O=C([O-])[C@@H](O)[C@@H](O)[C@H](O)[C@@H](O)C(=O)[O-]
- (E)-sinapoyl-CoA (MNXM953; chebi:57393), C32H42N7O20P3S, charge -4, SMILES COC1=CC(/C=C/C(=O)SCCNC(=O)CCNC(=O)[C@H](O)C(C)(C)COP(=O)([O-])OP(=O)([O-])OC[C@H]2O[C@@H](N3C=NC4=C3N=CN=C4N)[C@H](O)[C@@H]2OP(=O)([O-])[O-])=CC(OC)=C1O
- 2-O-[(E)-sinapoyl]-D-glucarate (MNXM5479; chebi:58793), C17H18O12, charge -2, SMILES COC1=CC(/C=C/C(=O)O[C@@H](C(=O)[O-])[C@@H](O)[C@H](O)[C@H](O)C(=O)[O-])=CC(OC)=C1O
- CoA (MNXM727276; chebi:57287), C21H32N7O16P3S, charge -4, SMILES CC(C)(COP(=O)([O-])OP(=O)([O-])OC[C@H]1O[C@@H](N2C=NC3=C2N=CN=C3N)[C@H](O)[C@@H]1OP(=O)([O-])[O-])[C@@H](O)C(=O)NCCC(=O)NCCS

The same reaction in each source database:
- MetaCyc: D-glucarate + sinapoyl-CoA => 2-O-sinapoyl-D-glucarate + coenzyme A
- Rhea: D-glucarate + (E)-sinapoyl-CoA = 2-O-[(E)-sinapoyl]-D-glucarate + CoA
- ModelSEED: Sinapoyl-CoA + Glucarate = CoA + O-Sinapoylglucarate

Names: sinapoyl-CoA:D-glucarate O-sinapoyltransferase; R02899; Sinapoyl-CoA:glucarate O-(hydroxycinnamoyl)transferase; glucarate O-hydroxycinnamoyltransferase; sinapoyl-CoA:glucarate O-(hydroxycinnamoyl)transferase
EC numbers: 2.3.1.131 (glucarate O-hydroxycinnamoyltransferase)
Source identifiers: MetaCyc 2.3.1.131-RXN, Rhea 23308, ModelSEED rxn02076
MetaNetX MNXR115062
